A lipid-related gene of Macaca mulatta (LIPID MAPS Proteome Database).

Name of this entry: PTDSS2, phosphatidylserine synthase 2 (Macaca mulatta).